wcaC, putative glycosyl transferase (Escherichia coli K-12)
===========================================================

Lipid-related gene in the LIPID MAPS Proteome Database (LMP007641). Gene ID 946579. UniProt P71237.

Synonyms: ECK2051; JW2042
Summary: WcaC is believed to be a glycosyl transferase involved in colanic acid synthesis based on sequence similarity and its presence in a putative colanic acid synthesis operon . [More information is available at EcoCyc: G7102].
Pathway: Slime biogenesis; slime polysaccharide biosynthesis.
GO function: transferase activity (IEA)
GO process: lipopolysaccharide biosynthetic process (IEA); slime layer polysaccharide biosynthetic process (IEA)
Domains: Colanic_acid_synth_WcaC; Glycosyl transferase, family 1